CORM-2 influences IBA-1- and GFAP-positive cells and many nociceptive factors and signaling pathways as measured on day 7 after CCI
Blockade of P2X4 Receptors Inhibits Neuropathic Pain-Related Behavior by Preventing MMP-9 Activation and, Consequently, Pronociceptive Interleukin Release in a Rat Model. Agnieszka M. Jurga, et al. Front Pharmacol. 2017;8:48. PMC5321202, SCHEME 1

CORM-2 influences IBA-1- and GFAP-positive cells and many nociceptive factors and signaling pathways as measured on day 7 after CCI. Our data strongly support the hypothesis that P2X4 receptors play a significant role in neuropathy. In the nervous system, they are localized on microglia/macrophages (), and we have observed that the elevation of levels of IBA-1- and GFAP-positive cells in the spinal cord and DRG after chronic constriction injury (CCI) is prevented by preemptive repeated administration of the P2X4 antagonist – CORM-2. Additionally, pronociceptive factors released by those cells in neuropathy are regulated by CORM-2 in a similar manner (IL-1β, IL-18, IL-6, MMP-9) in the spinal cord and/or DRG. Additionally, P2X4R blockade also has the ability to enhance production of spinal antinociceptive factor, IL-1Ra. We already know from experiments using minocycline that the microglial p38MAPK pathway is engaged in neuropathic pain (), and here, we have shown for the first time that P2X4R signaling also influences this pathway by preventing the upregulation of p38 and enhancing ERK1/2 in the spinal cord and/or DRG. In contrast, we did not detect any change in the NLRP3/Casp-1 inflammasome complex, which is in agreement with the literature (). In summary, pharmacological blockade of P2X4 receptors diminished pain and increased the effectiveness of opioids in neuropathy by influencing a variety of cell signaling pathways that are implicated in nociception. The P2X4 receptor can be a potential target for a new and more successful treatment for neuropathic pain. CORM-2,CO releasing molecule 2; DRG, dorsal root ganglia; P2X4R, P2X4 receptor; IBA-1, ionized calcium-binding adapter molecule 1; GFAP, glial fibrillary acidicprotein; IL, interleukin; IL-1Ra, interleukin 1 receptor antagonist;IL-18BP, interleukin 18 binding protein; p38, p38 mitogen-activated protein kinase; ERK1/2, extracellular signal-regulated kinase ½; NFκB, nuclear factor-kappa β; NLRP3, nucleotide-binding oligomerization domain, leucine rich repeat and pyrin domain containing 3; Casp-1, caspase 1; MMP-9, matrix metalloproteinase 9; TIMP, tissue inhibitor of metalloproteinases. Graphical data are presented as changes in the V-treated CCI-exposedrat group compared to the INTACT group (black arrows or lines) and the CORM-2-treated CCI-exposed rat group compared to the V-treated CCI-exposed rat group (blue arrows or lines). The upright position of thearrow symbolizes the upregulation of the corresponding factor, and the downward position symbolizes its downregulation. The horizontal line symbolizes no change between the above-mentioned groups.

Text mining of the figure suggests these Homo sapiens genes: NLRP3, IL18BP, TIMP1, IL10
